Reaction: S-adenosyl-L-homocysteine (MNXM1102167) + Cobalt-precorrin 3 (MNXM741457) = S-adenosyl-L-methionine (MNXM1363767) + cobalt-dihydrosirohydrochlorin (MNXM499659)
Mass and charge balanced.
Compounds:
- S-adenosyl-L-homocysteine (MNXM1102167; chebi:57856), C14H20N6O5S, charge 0, SMILES NC1=NC=NC2=C1N=CN2[C@@H]1O[C@H](CSCC[C@H]([NH3+])C(=O)[O-])[C@@H](O)[C@H]1O
- Cobalt-precorrin 3 (MNXM741457; biggM:copre3), C43H40CoN4O16, charge -8, SMILES CC1=C2[N+]3=C(C=C4N5C(=CC6=[N+]7C(=C(CCC(=O)[O-])C6CC(=O)[O-])CC6=C(CCC(=O)[O-])C(CC(=O)[O-])=C1N6[Co-2]573)[C@@H](CCC(=O)[O-])[C@]4(C)CC(=O)[O-])C(CCC(=O)[O-])C2(C)CC(=O)[O-]
- S-adenosyl-L-methionine (MNXM1363767; chebi:59789), C15H23N6O5S, charge 1, SMILES C[S+](CC[C@H]([NH3+])C(=O)[O-])C[C@H]1O[C@@H](N2C=NC3=C2N=CN=C3N)[C@H](O)[C@@H]1O
- cobalt-dihydrosirohydrochlorin (MNXM499659; seedM:cpd25539), C42H37CoN4O16, charge -9, SMILES C[C@@]1(CC(=O)[O-])C2=CC3=[N+]4C(=CC5=C(CC(=O)[O-])C(CCC(=O)[O-])=C6CC7=C(CCC(=O)[O-])C(CC(=O)[O-])=C8C=C([C@H]1CCC(=O)[O-])N2[Co-2]4(N87)N56)[C@@](C)(CC(=O)[O-])[C@@H]3CCC(=O)[O-]

The same reaction in each source database:
- BiGG: S-Adenosyl-L-homocysteine + H+ + Cobalt-precorrin 3 = S-Adenosyl-L-methionine + Cobalt-precorrin-2

Names: Precorrin-2 C20-methyltransferase; cobalt-factor II C(20)-methyltransferase
EC numbers: 2.1.1.151 (cobalt-factor II C(20)-methyltransferase)
Source identifiers: BiGG CPC2MT
MetaNetX MNXR153225
